Text mining of the figure suggests these Homo sapiens genes: MAPK3, MAPK1, MAPK8, MAPK9, MAPK10, MAPK11, MAPK14, MAPK13, MAPK12, TUBE1

Caption: Schematic presentation of the signaling pathways involved in resistin-induced angiogenesis in human osteosarcoma cells.
Paper: Resistin enhances angiogenesis in osteosarcoma via the MAPK signaling pathway. Hsiao-Chi Tsai, et al. Aging (Albany NY). 2019 Nov 15;11(21):9767-9777. PMC6874472, Figure 6
Pathway figure: Schematic presentation of the signaling pathways involved in resistin-induced angiogenesis in human osteosarcoma cells
